Curated chemical-gene interactions, Comparative Toxicogenomics Database
Organism: Homo sapiens

The compound results in decreased expression of mRNA:
- ABCG2, BCL2, GLI1 (PMID 21625222)

The compound results in decreased expression of protein:
- ABCG2 (PMID 21625222)

Effects on cell and tissue processes:
- the compound results in decreased cell population proliferation, in HT29 Cells (PMID 25945059)
- the compound promotes the reaction [Doxorubicin results in increased positive regulation of cell death], in Precursor Cells, B-Lymphoid, Cell Line, Tumor (PMID 21625222)
- the compound promotes the reaction [Methotrexate results in increased positive regulation of cell death], in Precursor Cells, B-Lymphoid, Cell Line, Tumor (PMID 21625222)
- the compound results in increased response to antineoplastic agent, in Precursor Cells, B-Lymphoid, Cell Line, Tumor (PMID 21625222)
- [the compound results in increased response to antineoplastic agent] which results in increased susceptibility to Doxorubicin, in Precursor Cells, B-Lymphoid, Cell Line, Tumor (PMID 21625222)
- [the compound results in increased response to antineoplastic agent] which results in increased susceptibility to Methotrexate, in Precursor Cells, B-Lymphoid, Cell Line, Tumor (PMID 21625222)

Compound: 3-keto-N-aminoethylaminoethylcaproyldihydrocinnamoyl cyclopamine (MeSH C542465)
